An enzyme

Reaction:
* (R)-3,3-dimethylmalate + NAD+ = 3-methyl-2-oxobutanoate + CO2 + NADH

Reactions in KEGG:
* (R)-3,3-Dimethylmalate + NAD+ <=> 3-Methyl-2-oxobutanoic acid + CO2 + NADH + H+ (R01211)

Substrates:
* (R)-3,3-dimethylmalate; NAD+

Products:
* 3-methyl-2-oxobutanoate; CO2; NADH

Pathways:
* Pantothenate and CoA biosynthesis (map00770)

Name of this enzyme: dimethylmalate dehydrogenase
EC 1.1.1.84
Class: Oxidoreductases > Acting on the CH-OH group of donors > With NAD+ or NADP+ as acceptor
Systematic name: (R)-3,3-dimethylmalate:NAD+ oxidoreductase (decarboxylating)
Also called: beta,beta-dimethylmalate dehydrogenase

Comment:
* Requires K+ or NH4+ and Mn2+ or Co2+; also acts on (R)-malate.

History:
* EC 1.1.1.84 created 1972

References:
* Magee PT and Snell EE. The bacterial degradation of pantothenic acid. IV. Enzymatic conversion of aldopantoate to alpha-ketoisovalerate. Biochemistry 5:409-16 (1966) PMID:4287371
